CDP-diacylglycerol biosynthesis in Pseudoalteromonas atlantica (strain T6c / ATCC BAA-1087)

Class: Phospholipid metabolism

Sub-pathway: CDP-diacylglycerol from sn-glycerol 3-phosphate
Step 1 of 3: Glycerol-3-phosphate acyltransferase, gene plsB (Patl_4248), UniProt Q15MZ1, EC 2.3.1.15
  sn-glycerol 3-phosphate + an acyl-CoA = a 1-acyl-sn-glycero-3-phosphate + CoA [RHEA:15325]
  Location: Cell inner membrane; Peripheral membrane protein; Cytoplasmic side
  Evidence for the pathway: by sequence model
